A schematic representation of the p66Shc pathway in androgen action on prostate cancer cell proliferation
Mitochondrial redox signaling by p66Shc is involved in regulating androgenic growth stimulation of human prostate cancer cells. S Veeramani, et al. Oncogene. ;27(37):5057-5068. PMC2776635, Figure 8

A schematic representation of the p66Shc pathway in androgen action on prostate cancer cell proliferation. Dihydrotestosterone (DHT)-bound androgen receptor (AR) complex can activate two independent pathways—AR-dependent gene expression, such as prostate-specific antigen (PSA), and AR-dependent cell proliferation, involving the p66Shc–reactive oxygen species (ROS) pathway. Stimulation of androgenic proliferation includes an increase in p66Shc protein level after DHT treatment. Increased p66Shc translocates into mitochondria, where it interacts with cytochrome c (Cyt c), localized in the mitochondrial inner membrane, and generates ROS production. Increased ROS production promotes cell cycle progression, through Cyclin D1 and, which in turn, increases cell proliferation. In addition to the activation of p66Shc–ROS pathway, a part of the cell growth is also mediated by the genomic effects of the AR-dependent pathway (Dotted arrow).

Automatic matches of the figure's words to Homo sapiens gene names (unchecked): CCND1, HMOX2, AR
